Caption: Proposed biosynthetic pathway of 2,4,6-TriHB (5) in E. coli via the coexpression of BadA and GmBPS (heavy lines). Sodium benzoate (1) was used as the fed precursor. The synthetic routes that might be extended from 2,4,6-TriHB (5) towards alpha-mangostin (7) and chamuangone (6) are shown (dotted lines). (BadA: benzoate-CoA ligase; GmBPS: G. mangostana benzophenone synthase; PTs: prenyltransferase; B3H: benzophenone 3-hydroxylase; TXS: trihydroxyxanthone synthase; X6H: xanthone 6-hydroxylase; XOMT: xanthone-O-methyltransferase; DMAPP: dimethylallyl diphosphate).
Paper: Biotransformation of Benzoate to 2,4,6-Trihydroxybenzophenone by Engineered Escherichia coli. Anuwatchakij Klamrak, et al. Molecules. 2021 May;26(9):2779. PMC8125937, F1
Pathway figure: Biotransformation of Benzoate to 2,4,6-Trihydroxybenzophenone by Engineered Escherichia coli
